# 4-Demethylwyosine in tRNA(Phe)
KEGG compound C20691
Also called: imG-14 in tRNA(Phe)

## Properties
* Formula: C13H16N5O8P(C5H8O6PR)n(C5H8O6PR)n

## Reactions
* N1-Methylguanine in tRNA(Phe) + Pyruvate + S-Adenosyl-L-methionine <=> 4-Demethylwyosine in tRNA(Phe) + L-Methionine + 5'-Deoxyadenosine + CO2 + H2O (R10552, EC 4.1.3.44)
* S-Adenosyl-L-methionine + 4-Demethylwyosine in tRNA(Phe) <=> 5'-Methylthioadenosine + 7-[(3S)-3-Amino-3-carboxypropyl]-4-demethylwyosine in tRNA(Phe) (R10611, EC 2.5.1.114)

## Cross-references
* PubChem: 172232411
